Glycerophospholipid metabolism in Streptococcus pyogenes serotype M3 (strain SSI-1)

Class: Membrane lipid metabolism

Member: Glycerol-3-phosphate dehydrogenase [NAD(P)+], gene gpsA (SPs0167), UniProt P0DB23, EC 1.1.1.94
  dihydroxyacetone phosphate + NADH + H(+) => sn-glycerol 3-phosphate + NAD(+) [RHEA:11092]
  dihydroxyacetone phosphate + NADPH + H(+) => sn-glycerol 3-phosphate + NADP(+) [RHEA:11096]
  Location: Cytoplasm
  Evidence for the pathway: by sequence model
